Relations of Saccharomyces cerevisiae cystathionine in KEGG, through Pathway Commons
The pairs below are inferred automatically from reactions and complexes. Any citations are for those, not for the pair itself.

cystathionine is produced from L-cysteine; O-succinyl-L-homoserine.